Curated chemical-gene interactions, Comparative Toxicogenomics Database
Organism: Mus musculus

Interactions in context:
- [Pyruvic Acid co-treated with Uridine co-treated with the compound] inhibits the reaction [Rotenone inhibits the reaction [arsenite results in increased expression of ERO1A protein]] (PMID 37659621)
- the compound inhibits the reaction [sodium arsenate results in increased expression of IL1A protein] (PMID 10571731)
- the compound inhibits the reaction [tributyltin results in increased expression of IL1A protein] (PMID 8875956)
- the compound inhibits the reaction [cyanoginosin LR results in increased phosphorylation of RELA protein] (PMID 35032610)
- SLC22A1 protein affects the uptake of the compound (PMID 19357179)
- SLC22A2 protein affects the uptake of the compound (PMID 19357179)
- the compound inhibits the reaction [cyanoginosin LR results in increased expression of STING1 protein] (PMID 35032610)
- the compound inhibits the reaction [cyanoginosin LR results in increased expression of TNF mRNA] (PMID 35032610)

Effects on cell and tissue processes:
- the compound inhibits the reaction [alpha-Tocopherol results in increased apoptotic process], in Breast, Cell Line, Tumor (PMID 15582575)
- the compound inhibits the reaction [[[cyanoginosin LR results in decreased mitochondrial membrane organization] which affects regulation of mitochondrial membrane permeability] which affects DNA transport], in Granulosa Cells, Cells, Cultured, Mitochondria (PMID 35032610)
- Carbenoxolone inhibits the reaction [[Nanotubes, Carbon results in decreased establishment of endothelial barrier] which results in increased uptake of the compound], in Brain, Microvessels, Endothelial Cells, Cell Line, Transformed (PMID 32413421)
- GJA1 protein modified form inhibits the reaction [[Nanotubes, Carbon results in decreased establishment of endothelial barrier] which results in increased uptake of the compound], in Brain, Microvessels, Endothelial Cells, Cell Line, Transformed (PMID 32413421)
- [Nanotubes, Carbon results in decreased establishment of endothelial barrier] which results in increased uptake of the compound, in Brain, Microvessels, Endothelial Cells, Cell Line, Transformed (PMID 32413421)
- PANX1 protein modified form inhibits the reaction [[Nanotubes, Carbon results in decreased establishment of endothelial barrier] which results in increased uptake of the compound], in Brain, Microvessels, Endothelial Cells, Cell Line, Transformed (PMID 32413421)
- (3R)-((2,3-dihydro-5-methyl-3-((4-morpholinyl)methyl)pyrrolo-(1,2,3-de)-1,4-benzoxazin-6-yl)(1-naphthalenyl))methanone inhibits the reaction [[amyloid beta-protein (25-35) results in increased import into cell] which results in increased uptake of the compound], in Cerebral Cortex, Astrocytes, Cells, Cultured (PMID 27757991)
- (3R)-((2,3-dihydro-5-methyl-3-((4-morpholinyl)methyl)pyrrolo-(1,2,3-de)-1,4-benzoxazin-6-yl)(1-naphthalenyl))methanone inhibits the reaction [[amyloid beta-protein (25-35) results in increased import into cell] which results in increased uptake of the compound], in Hippocampus, Astrocytes (PMID 27757991)
- (3R)-((2,3-dihydro-5-methyl-3-((4-morpholinyl)methyl)pyrrolo-(1,2,3-de)-1,4-benzoxazin-6-yl)(1-naphthalenyl))methanone inhibits the reaction [[amyloid beta-protein (25-35) results in increased import into cell] which results in increased uptake of the compound], in CA1 Region, Hippocampal, Pyramidal Cells (PMID 27757991)
- [amyloid beta-protein (25-35) results in increased import into cell] which results in increased uptake of the compound, in Cerebral Cortex, Astrocytes, Cells, Cultured (PMID 27757991)
- [amyloid beta-protein (25-35) results in increased import into cell] which results in increased uptake of the compound, in Hippocampus, Astrocytes (PMID 27757991)
- [amyloid beta-protein (25-35) results in increased import into cell] which results in increased uptake of the compound, in CA1 Region, Hippocampal, Pyramidal Cells (PMID 27757991)
- GJA1 protein affects the reaction [[amyloid beta-protein (25-35) results in increased import into cell] which results in increased uptake of the compound], in Cerebral Cortex, Astrocytes, Cells, Cultured (PMID 27757991)
- GJA1 protein modified form inhibits the reaction [[amyloid beta-protein (25-35) results in increased import into cell] which results in increased uptake of the compound], in Cerebral Cortex, Astrocytes, Cells, Cultured (PMID 27757991)
- glyceryl 2-arachidonate inhibits the reaction [[amyloid beta-protein (25-35) results in increased import into cell] which results in increased uptake of the compound], in Cerebral Cortex, Astrocytes, Cells, Cultured (PMID 27757991)
- glyceryl 2-arachidonate inhibits the reaction [[amyloid beta-protein (25-35) results in increased import into cell] which results in increased uptake of the compound], in Hippocampus, Astrocytes (PMID 27757991)
- glyceryl 2-arachidonate inhibits the reaction [[amyloid beta-protein (25-35) results in increased import into cell] which results in increased uptake of the compound], in CA1 Region, Hippocampal, Pyramidal Cells (PMID 27757991)
- IL1RN protein inhibits the reaction [[amyloid beta-protein (25-35) results in increased import into cell] which results in increased uptake of the compound], in Cerebral Cortex, Astrocytes, Cells, Cultured (PMID 27757991)
- methanandamide inhibits the reaction [[amyloid beta-protein (25-35) results in increased import into cell] which results in increased uptake of the compound], in Cerebral Cortex, Astrocytes, Cells, Cultured (PMID 27757991)
- methanandamide inhibits the reaction [[amyloid beta-protein (25-35) results in increased import into cell] which results in increased uptake of the compound], in Hippocampus, Astrocytes (PMID 27757991)
- methanandamide inhibits the reaction [[amyloid beta-protein (25-35) results in increased import into cell] which results in increased uptake of the compound], in CA1 Region, Hippocampal, Pyramidal Cells (PMID 27757991)
- N(6)-(1-iminoethyl)lysine analog inhibits the reaction [[amyloid beta-protein (25-35) results in increased import into cell] which results in increased uptake of the compound], in Cerebral Cortex, Astrocytes, Cells, Cultured (PMID 27757991)
- Rimonabant inhibits the reaction [(3R)-((2,3-dihydro-5-methyl-3-((4-morpholinyl)methyl)pyrrolo-(1,2,3-de)-1,4-benzoxazin-6-yl)(1-naphthalenyl))methanone inhibits the reaction [[amyloid beta-protein (25-35) results in increased import into cell] which results in increased uptake of the compound]], in Cerebral Cortex, Astrocytes, Cells, Cultured (PMID 27757991)
- Rimonabant inhibits the reaction [(3R)-((2,3-dihydro-5-methyl-3-((4-morpholinyl)methyl)pyrrolo-(1,2,3-de)-1,4-benzoxazin-6-yl)(1-naphthalenyl))methanone inhibits the reaction [[amyloid beta-protein (25-35) results in increased import into cell] which results in increased uptake of the compound]], in Hippocampus, Astrocytes (PMID 27757991)
- Rimonabant inhibits the reaction [(3R)-((2,3-dihydro-5-methyl-3-((4-morpholinyl)methyl)pyrrolo-(1,2,3-de)-1,4-benzoxazin-6-yl)(1-naphthalenyl))methanone inhibits the reaction [[amyloid beta-protein (25-35) results in increased import into cell] which results in increased uptake of the compound]], in CA1 Region, Hippocampal, Pyramidal Cells (PMID 27757991)
- Rimonabant inhibits the reaction [glyceryl 2-arachidonate inhibits the reaction [[amyloid beta-protein (25-35) results in increased import into cell] which results in increased uptake of the compound]], in Cerebral Cortex, Astrocytes, Cells, Cultured (PMID 27757991)
- Rimonabant inhibits the reaction [glyceryl 2-arachidonate inhibits the reaction [[amyloid beta-protein (25-35) results in increased import into cell] which results in increased uptake of the compound]], in Hippocampus, Astrocytes (PMID 27757991)
- Rimonabant inhibits the reaction [glyceryl 2-arachidonate inhibits the reaction [[amyloid beta-protein (25-35) results in increased import into cell] which results in increased uptake of the compound]], in CA1 Region, Hippocampal, Pyramidal Cells (PMID 27757991)
- Rimonabant inhibits the reaction [methanandamide inhibits the reaction [[amyloid beta-protein (25-35) results in increased import into cell] which results in increased uptake of the compound]], in Cerebral Cortex, Astrocytes, Cells, Cultured (PMID 27757991)
- Rimonabant inhibits the reaction [methanandamide inhibits the reaction [[amyloid beta-protein (25-35) results in increased import into cell] which results in increased uptake of the compound]], in Hippocampus, Astrocytes (PMID 27757991)
- Rimonabant inhibits the reaction [methanandamide inhibits the reaction [[amyloid beta-protein (25-35) results in increased import into cell] which results in increased uptake of the compound]], in CA1 Region, Hippocampal, Pyramidal Cells (PMID 27757991)
- SB 203580 inhibits the reaction [[amyloid beta-protein (25-35) results in increased import into cell] which results in increased uptake of the compound], in Cerebral Cortex, Astrocytes, Cells, Cultured (PMID 27757991)
- SR 144528 inhibits the reaction [(3R)-((2,3-dihydro-5-methyl-3-((4-morpholinyl)methyl)pyrrolo-(1,2,3-de)-1,4-benzoxazin-6-yl)(1-naphthalenyl))methanone inhibits the reaction [[amyloid beta-protein (25-35) results in increased import into cell] which results in increased uptake of the compound]], in Hippocampus, Astrocytes (PMID 27757991)
- SR 144528 inhibits the reaction [(3R)-((2,3-dihydro-5-methyl-3-((4-morpholinyl)methyl)pyrrolo-(1,2,3-de)-1,4-benzoxazin-6-yl)(1-naphthalenyl))methanone inhibits the reaction [[amyloid beta-protein (25-35) results in increased import into cell] which results in increased uptake of the compound]], in CA1 Region, Hippocampal, Pyramidal Cells (PMID 27757991)
- SR 144528 inhibits the reaction [methanandamide inhibits the reaction [[amyloid beta-protein (25-35) results in increased import into cell] which results in increased uptake of the compound]], in Hippocampus, Astrocytes (PMID 27757991)
- [TNFRSF1A protein alternative form co-treated with IL1RN protein] inhibits the reaction [[amyloid beta-protein (25-35) results in increased import into cell] which results in increased uptake of the compound], in Cerebral Cortex, Astrocytes, Cells, Cultured (PMID 27757991)
- TNFRSF1A protein alternative form inhibits the reaction [[amyloid beta-protein (25-35) results in increased import into cell] which results in increased uptake of the compound], in Cerebral Cortex, Astrocytes, Cells, Cultured (PMID 27757991)
- (3R)-((2,3-dihydro-5-methyl-3-((4-morpholinyl)methyl)pyrrolo-(1,2,3-de)-1,4-benzoxazin-6-yl)(1-naphthalenyl))methanone inhibits the reaction [[amyloid beta-protein (25-35) results in increased wide pore channel activity] which results in increased uptake of the compound], in Cerebral Cortex, Astrocytes, Cells, Cultured (PMID 27757991)
- (3R)-((2,3-dihydro-5-methyl-3-((4-morpholinyl)methyl)pyrrolo-(1,2,3-de)-1,4-benzoxazin-6-yl)(1-naphthalenyl))methanone inhibits the reaction [[amyloid beta-protein (25-35) results in increased wide pore channel activity] which results in increased uptake of the compound], in Hippocampus, Astrocytes (PMID 27757991)
- (3R)-((2,3-dihydro-5-methyl-3-((4-morpholinyl)methyl)pyrrolo-(1,2,3-de)-1,4-benzoxazin-6-yl)(1-naphthalenyl))methanone inhibits the reaction [[amyloid beta-protein (25-35) results in increased wide pore channel activity] which results in increased uptake of the compound], in CA1 Region, Hippocampal, Pyramidal Cells (PMID 27757991)
- [amyloid beta-protein (25-35) results in increased wide pore channel activity] which results in increased uptake of the compound, in Cerebral Cortex, Astrocytes, Cells, Cultured (PMID 27757991)
- [amyloid beta-protein (25-35) results in increased wide pore channel activity] which results in increased uptake of the compound, in Hippocampus, Astrocytes (PMID 27757991)
- [amyloid beta-protein (25-35) results in increased wide pore channel activity] which results in increased uptake of the compound, in CA1 Region, Hippocampal, Pyramidal Cells (PMID 27757991)
- GJA1 protein affects the reaction [[amyloid beta-protein (25-35) results in increased wide pore channel activity] which results in increased uptake of the compound], in Cerebral Cortex, Astrocytes, Cells, Cultured (PMID 27757991)
- GJA1 protein modified form inhibits the reaction [[amyloid beta-protein (25-35) results in increased wide pore channel activity] which results in increased uptake of the compound], in Cerebral Cortex, Astrocytes, Cells, Cultured (PMID 27757991)
- glyceryl 2-arachidonate inhibits the reaction [[amyloid beta-protein (25-35) results in increased wide pore channel activity] which results in increased uptake of the compound], in Cerebral Cortex, Astrocytes, Cells, Cultured (PMID 27757991)
- glyceryl 2-arachidonate inhibits the reaction [[amyloid beta-protein (25-35) results in increased wide pore channel activity] which results in increased uptake of the compound], in Hippocampus, Astrocytes (PMID 27757991)
- glyceryl 2-arachidonate inhibits the reaction [[amyloid beta-protein (25-35) results in increased wide pore channel activity] which results in increased uptake of the compound], in CA1 Region, Hippocampal, Pyramidal Cells (PMID 27757991)
- IL1RN protein inhibits the reaction [[amyloid beta-protein (25-35) results in increased wide pore channel activity] which results in increased uptake of the compound], in Cerebral Cortex, Astrocytes, Cells, Cultured (PMID 27757991)
- methanandamide inhibits the reaction [[amyloid beta-protein (25-35) results in increased wide pore channel activity] which results in increased uptake of the compound], in Cerebral Cortex, Astrocytes, Cells, Cultured (PMID 27757991)
- methanandamide inhibits the reaction [[amyloid beta-protein (25-35) results in increased wide pore channel activity] which results in increased uptake of the compound], in Hippocampus, Astrocytes (PMID 27757991)
- methanandamide inhibits the reaction [[amyloid beta-protein (25-35) results in increased wide pore channel activity] which results in increased uptake of the compound], in CA1 Region, Hippocampal, Pyramidal Cells (PMID 27757991)
- N(6)-(1-iminoethyl)lysine analog inhibits the reaction [[amyloid beta-protein (25-35) results in increased wide pore channel activity] which results in increased uptake of the compound], in Cerebral Cortex, Astrocytes, Cells, Cultured (PMID 27757991)
- Rimonabant inhibits the reaction [(3R)-((2,3-dihydro-5-methyl-3-((4-morpholinyl)methyl)pyrrolo-(1,2,3-de)-1,4-benzoxazin-6-yl)(1-naphthalenyl))methanone inhibits the reaction [[amyloid beta-protein (25-35) results in increased wide pore channel activity] which results in increased uptake of the compound]], in Cerebral Cortex, Astrocytes, Cells, Cultured (PMID 27757991)
- Rimonabant inhibits the reaction [(3R)-((2,3-dihydro-5-methyl-3-((4-morpholinyl)methyl)pyrrolo-(1,2,3-de)-1,4-benzoxazin-6-yl)(1-naphthalenyl))methanone inhibits the reaction [[amyloid beta-protein (25-35) results in increased wide pore channel activity] which results in increased uptake of the compound]], in Hippocampus, Astrocytes (PMID 27757991)
- Rimonabant inhibits the reaction [(3R)-((2,3-dihydro-5-methyl-3-((4-morpholinyl)methyl)pyrrolo-(1,2,3-de)-1,4-benzoxazin-6-yl)(1-naphthalenyl))methanone inhibits the reaction [[amyloid beta-protein (25-35) results in increased wide pore channel activity] which results in increased uptake of the compound]], in CA1 Region, Hippocampal, Pyramidal Cells (PMID 27757991)
- Rimonabant inhibits the reaction [glyceryl 2-arachidonate inhibits the reaction [[amyloid beta-protein (25-35) results in increased wide pore channel activity] which results in increased uptake of the compound]], in Cerebral Cortex, Astrocytes, Cells, Cultured (PMID 27757991)
- Rimonabant inhibits the reaction [glyceryl 2-arachidonate inhibits the reaction [[amyloid beta-protein (25-35) results in increased wide pore channel activity] which results in increased uptake of the compound]], in Hippocampus, Astrocytes (PMID 27757991)
- Rimonabant inhibits the reaction [glyceryl 2-arachidonate inhibits the reaction [[amyloid beta-protein (25-35) results in increased wide pore channel activity] which results in increased uptake of the compound]], in CA1 Region, Hippocampal, Pyramidal Cells (PMID 27757991)
- Rimonabant inhibits the reaction [methanandamide inhibits the reaction [[amyloid beta-protein (25-35) results in increased wide pore channel activity] which results in increased uptake of the compound]], in Cerebral Cortex, Astrocytes, Cells, Cultured (PMID 27757991)
- Rimonabant inhibits the reaction [methanandamide inhibits the reaction [[amyloid beta-protein (25-35) results in increased wide pore channel activity] which results in increased uptake of the compound]], in Hippocampus, Astrocytes (PMID 27757991)
- Rimonabant inhibits the reaction [methanandamide inhibits the reaction [[amyloid beta-protein (25-35) results in increased wide pore channel activity] which results in increased uptake of the compound]], in CA1 Region, Hippocampal, Pyramidal Cells (PMID 27757991)
- SB 203580 inhibits the reaction [[amyloid beta-protein (25-35) results in increased wide pore channel activity] which results in increased uptake of the compound], in Cerebral Cortex, Astrocytes, Cells, Cultured (PMID 27757991)
- SR 144528 inhibits the reaction [(3R)-((2,3-dihydro-5-methyl-3-((4-morpholinyl)methyl)pyrrolo-(1,2,3-de)-1,4-benzoxazin-6-yl)(1-naphthalenyl))methanone inhibits the reaction [[amyloid beta-protein (25-35) results in increased wide pore channel activity] which results in increased uptake of the compound]], in Hippocampus, Astrocytes (PMID 27757991)
- SR 144528 inhibits the reaction [(3R)-((2,3-dihydro-5-methyl-3-((4-morpholinyl)methyl)pyrrolo-(1,2,3-de)-1,4-benzoxazin-6-yl)(1-naphthalenyl))methanone inhibits the reaction [[amyloid beta-protein (25-35) results in increased wide pore channel activity] which results in increased uptake of the compound]], in CA1 Region, Hippocampal, Pyramidal Cells (PMID 27757991)
- SR 144528 inhibits the reaction [methanandamide inhibits the reaction [[amyloid beta-protein (25-35) results in increased wide pore channel activity] which results in increased uptake of the compound]], in Hippocampus, Astrocytes (PMID 27757991)
- [TNFRSF1A protein alternative form co-treated with IL1RN protein] inhibits the reaction [[amyloid beta-protein (25-35) results in increased wide pore channel activity] which results in increased uptake of the compound], in Cerebral Cortex, Astrocytes, Cells, Cultured (PMID 27757991)
- TNFRSF1A protein alternative form inhibits the reaction [[amyloid beta-protein (25-35) results in increased wide pore channel activity] which results in increased uptake of the compound], in Cerebral Cortex, Astrocytes, Cells, Cultured (PMID 27757991)

Compound: Ethidium (MeSH D004996)
